Organism: Homo sapiens

Complexes listed under this subunit:
1. [this subunit] x2 [PDB; PDB:8sv7, PDB:9bwa]

Subunit: TANGO2